MNXR198570: molybdopterin molybdotransferase

Reaction: Mo-molybdopterin + H(+) + AMP = adenylyl-molybdopterin + molybdate
Mass and charge balanced.
Compounds:
- Mo-molybdopterin (MNXM1104368; chebi:71302), C10H10MoN5O9PS2, charge -4, SMILES NC1=NC2=C(N[C@H]3C4=C(S[Mo-](=O)(=O)([O-])S4)[C@@H](COP(=O)([O-])[O-])O[C@H]3N2)C(=O)N1
- H(+) (MNXM1; mnx:PROTON), H, charge 1, SMILES [H+]
- AMP (MNXM728294; chebi:456215), C10H12N5O7P, charge -2, SMILES NC1=NC=NC2=C1N=CN2[C@@H]1O[C@H](COP(=O)([O-])[O-])[C@@H](O)[C@H]1O
- adenylyl-molybdopterin (MNXM1369016; chebi:62727), C20H23N10O12P2S2, charge -3, SMILES NC1=NC2=C(N[C@H]3C(S)=C([S-])[C@@H](COP(=O)([O-])OP(=O)([O-])OC[C@H]4O[C@@H](N5C=NC6=C5N=CN=C6N)[C@H](O)[C@@H]4O)O[C@H]3N2)C(=O)N1
- molybdate (MNXM726092; chebi:36264), MoO4, charge -2, SMILES O=[Mo](=O)([O-])[O-]
EC numbers: 2.10.1.1 (molybdopterin molybdotransferase)

The same reaction in each source database:
- Rhea 35047: adenylyl-molybdopterin + molybdate = Mo-molybdopterin + AMP + H(+)
